PSEN2: pathway-derived functional interactions
Reactome functional interaction network. Organism: Homo sapiens.

PSEN2 acts on [activation, catalysis] NOTCH1, NOTCH2.
PSEN2 acts on [activation] CNTN1, DNER, DTX1.
PSEN2 acts on [catalysis] APP, CD44, CDH1, CDH3, CTNNB1, EPHB1, EPHB2, EPHB3, EPHB4, EPHB6, ERBB4, ERN1, ITGB3BP, LRP1, LRP1B, LRP2, LRP3, LRP4, LRP5, LRP6, NGF, NGFR, NOTCH3, NOTCH4, TGFBR3, TRAF6, TRPC1, TRPC4, TRPC5, TRPC6, TRPC7, YBX1.
PSEN2 is functionally linked, without direction, to [same complex, shared input] APH1B, NCSTN, PSEN1, PSENEN.
PSEN2 is functionally linked, without direction, to [same complex] APH1A.